# Circadian entrainment
KEGG reference pathway map04713
Class: Organismal Systems > Environmental adaptation

Circadian entrainment is a fundamental property by which the period of the internal biological clock is entrained by recurring exogenous signals, such that the organism's endocrine and behavioral rhythms are synchronized to environmental cues. In mammals, a master clock is located in the suprachiasmatic nuclei (SCN) of the hypothalamus and may synchronize circadian oscillators in peripheral tissues. Light signal is the dominant synchronizer for master SCN clock. Downstream from the retina, glutamate and PACAP are released and trigger the activation of signal transduction cascades, including CamKII and nNOS activity, cAMP- and cGMP-dependent protein kinases, and mitogen-activated protein kinase (MAPK). Of non-photic entrainment, important phase shifting capabilities have been found for melatonin, which inhibits light-induced phase shifts through inhibition of adenylate cyclase (AC). Multiple entrainment pathways converge into CREB regulation. In turn, phosphorylated CREB activates clock gene expression.

## Interactions and regulation
Key: -> activation, -| inhibition, => induced expression, =| repressed expression, --- binding, -+- dissociation, ..> indirect effect, -/- lost interaction, ... state change.
ITPR1/ITPR3 is linked to NOS1 and CALM via Calcium cation
CALM -> CAMK2
CAMK2 -> NOS1 (phosphorylation)
CAMK2 -> ERK (indirect effect)
NOS1 is linked to ERK and RASD1 via Nitric oxide
NOS1 --- NOS1AP
NOS1AP --- RASD1
RASD1 -> GNAI group (GNAI, GNAO, GNB1, GNB2, GNB3, GNB4, GNB5, GNG2, GNG3, GNG4, GNG5, GNG7, GNG8, GNG10, GNG11, GNG12, GNG13, GNGT1, GNGT2)
GNAI group -> ERK (indirect effect)
ERK -> RPS6KA5 (phosphorylation)
RPS6KA5 -> CREB1 (phosphorylation)
CREB1 => PER1/PER2/PER3; FOS
RYR1/RYR2/RYR3 is linked to NOS1 and CALM via Calcium cation
L-Glutamate is linked to GRIA1 group (GRIA1, GRIA2, GRIA3, GRIA4) and GRIN1 group (GRIN1, GRIN2A, GRIN2B, GRIN2C, GRIN2D) (relation type not given)
GRIN1 group is linked to NOS1 and CALM via Calcium cation
GRIN1 group -> CACNA1G/CACNA1H/CACNA1I (indirect effect)
CACNA1G/CACNA1H/CACNA1I is linked to NOS1 and CALM via Calcium cation
GRIA1 group -> GRIN1 group (indirect effect)
GRIN1 group -> CACNA1C/CACNA1D (indirect effect)
CACNA1C/CACNA1D is linked to CALM and NOS1 via Calcium cation
NOS1 is linked to GUCY1A/GUCY1B via Nitric oxide
GUCY1A/GUCY1B is linked to PRKG1/PRKG2 via 3',5'-Cyclic GMP
PRKG1/PRKG2 -> CREB1 (indirect effect)
ADCYAP -> ADCYAP1R1
ADCYAP1R1 -> GNAS group (GNAS, GNB1, GNB2, GNB3, GNB4, GNB5, GNG2, GNG3, GNG4, GNG5, GNG7, GNG8, GNG10, GNG11, GNG12, GNG13, GNGT1, GNGT2)
GNAS group -> ADCY1 group (ADCY1, ADCY2, ADCY3, ADCY4, ADCY5, ADCY6, ADCY7, ADCY8, ADCY9, ADCY10)
ADCY1 group is linked to PKA via 3',5'-Cyclic AMP
PKA -> CREB1 (phosphorylation)
PKA -> RPS6KA5 (indirect effect)
ADCYAP1R1 -> GNAS
GNAS -> ADCY1 group
GNAS -+- GNB1 group (GNB1, GNB2, GNB3, GNB4, GNB5, GNG2, GNG3, GNG4, GNG5, GNG7, GNG8, GNG10, GNG11, GNG12, GNG13, GNGT1, GNGT2)
GNB1 group -> ERK (indirect effect)
RASD1 -| GNB1 group; PKA (indirect effect)
Melatonin is linked to MTNR1B and MTNR1A (relation type not given)
MTNR1B -> GNB2 group (GNAI, GNB1, GNB2, GNB3, GNB4, GNB5, GNG2, GNG3, GNG4, GNG5, GNG7, GNG8, GNG10, GNG11, GNG12, GNG13, GNGT1, GNGT2); GNAQ group (GNAQ, GNB1, GNB2, GNB3, GNB4, GNB5, GNG2, GNG3, GNG4, GNG5, GNG7, GNG8, GNG10, GNG11, GNG12, GNG13, GNGT1, GNGT2)
GNB2 group -| ADCY1 group
GNAQ group -> PLCB
PLCB is linked to PRKCA/PRKCB/PRKCG via Diacylglycerol
MTNR1A -> GNB2 group
GNB2 group -> KCNJ3 group (KCNJ3, KCNJ6, KCNJ9, KCNJ5)

## Orthologs on the map
calmodulin (CALM, K02183): human CALML6, CALML5, CALM1, CALM2, CALM3, CALML3, CALML4; budding yeast CMD1
period circadian protein 2 (PER2, K02633): human PER2
classical protein kinase C alpha type (PRKCA, K02677) [EC 2.7.11.13]: human PRKCA, PRKCB, PRKCG; budding yeast PKC1
melatonin receptor type 1A (MTNR1A, K04285): human MTNR1A
melatonin receptor type 1B (MTNR1B, K04286): human MTNR1B
protein kinase A (PKA, K04345) [EC 2.7.11.11]: human PRKACA, PRKACB, PRKACG, PRKX; budding yeast TPK1, TPK3, TPK2
guanine nucleotide-binding protein G(I)/G(S)/G(O) subunit gamma-12 (GNG12, K04347): human GNG12, 648044
mitogen-activated protein kinase 1/3 (ERK, MAPK1_3, K04371) [EC 2.7.11.24]: human MAPK1, MAPK3; budding yeast FUS3, KSS1
proto-oncogene protein c-fos (FOS, K04379): human FOS
ribosomal protein S6 kinase alpha-5 (RPS6KA5, MSK1, K04445) [EC 2.7.11.1]: human RPS6KA5
calcium/calmodulin-dependent protein kinase (CaM kinase) II (CAMK2, K04515) [EC 2.7.11.17]: human CAMK2A, CAMK2B, CAMK2D, CAMK2G
guanine nucleotide-binding protein G(o) subunit alpha (GNAO, G-ALPHA-O, K04534): human GNAO1
guanine nucleotide-binding protein G(I)/G(S)/G(T) subunit beta-1 (GNB1, K04536): human GNB1; budding yeast STE4
guanine nucleotide-binding protein G(I)/G(S)/G(T) subunit beta-2 (GNB2, K04537): human GNB2
guanine nucleotide-binding protein subunit beta-4 (GNB4, K04538): human GNB4
guanine nucleotide-binding protein subunit beta-5 (GNB5, K04539): human GNB5
guanine nucleotide-binding protein G(I)/G(S)/G(O) subunit gamma-3 (GNG3, K04540): human GNG3
guanine nucleotide-binding protein G(I)/G(S)/G(O) subunit gamma-4 (GNG4, K04541): human GNG4
guanine nucleotide-binding protein G(I)/G(S)/G(O) subunit gamma-5 (GNG5, K04542): human GNG5
guanine nucleotide-binding protein G(I)/G(S)/G(O) subunit gamma-7 (GNG7, K04543): human GNG7
guanine nucleotide-binding protein G(I)/G(S)/G(O) subunit gamma-8 (GNG8, K04544): human GNG8
guanine nucleotide-binding protein G(I)/G(S)/G(O) subunit gamma-10 (GNG10, K04545): human GNG10
guanine nucleotide-binding protein G(I)/G(S)/G(O) subunit gamma-11 (GNG11, K04546): human GNG11
guanine nucleotide-binding protein G(I)/G(S)/G(O) subunit gamma-13 (GNG13, K04547): human GNG13
guanine nucleotide-binding protein G(T) subunit gamma-T1 (GNGT1, K04548): human GNGT1
guanine nucleotide-binding protein G(I)/G(S)/G(O) subunit gamma-T2 (GNGT2, K04549): human GNGT2
pituitary adenylate cyclase-activating polypeptide type I receptor (ADCYAP1R1, PACAPRI, K04587): human ADCYAP1R1
guanine nucleotide-binding protein G(i) subunit alpha (GNAI, K04630): human GNAI1, GNAI2, GNAI3; budding yeast GPA2
guanine nucleotide-binding protein G(s) subunit alpha (GNAS, K04632): human GNAS
guanine nucleotide-binding protein G(q) subunit alpha (GNAQ, K04634): human GNAQ
voltage-dependent calcium channel L type alpha-1C (CACNA1C, CAV1.2, K04850): human CACNA1C
voltage-dependent calcium channel L type alpha-1D (CACNA1D, CAV1.3, K04851): human CACNA1D
voltage-dependent calcium channel T type alpha-1G (CACNA1G, CAV3.1, K04854): human CACNA1G
voltage-dependent calcium channel T type alpha-1H (CACNA1H, CAV3.2, K04855): human CACNA1H
voltage-dependent calcium channel T type alpha-1I (CACNA1I, CAV3.3, K04856): human CACNA1I
inositol 1,4,5-triphosphate receptor type 1 (ITPR1, K04958): human ITPR1
inositol 1,4,5-triphosphate receptor type 3 (ITPR3, K04960): human ITPR3
ryanodine receptor 1 (RYR1, K04961): human RYR1
ryanodine receptor 2 (RYR2, K04962): human RYR2
ryanodine receptor 3 (RYR3, K04963): human RYR3
potassium inwardly-rectifying channel subfamily J member 3 (KCNJ3, KIR3.1, K04997): human KCNJ3
potassium inwardly-rectifying channel subfamily J member 5 (KCNJ5, KIR3.4, K04999): human KCNJ5
potassium inwardly-rectifying channel subfamily J member 6 (KCNJ6, KIR3.2, K05000): human KCNJ6
potassium inwardly-rectifying channel subfamily J member 9 (KCNJ9, KIR3.3, K05002): human KCNJ9
glutamate receptor 1 (GRIA1, K05197): human GRIA1
glutamate receptor 2 (GRIA2, K05198): human GRIA2
glutamate receptor 3 (GRIA3, K05199): human GRIA3
glutamate receptor 4 (GRIA4, K05200): human GRIA4
glutamate receptor ionotropic, NMDA 1 (GRIN1, K05208): human GRIN1
glutamate receptor ionotropic, NMDA 2A (GRIN2A, K05209): human GRIN2A
glutamate receptor ionotropic, NMDA 2B (GRIN2B, K05210): human GRIN2B
glutamate receptor ionotropic, NMDA 2C (GRIN2C, K05211): human GRIN2C
glutamate receptor ionotropic, NMDA 2D (GRIN2D, K05212): human GRIN2D
pituitary adenylate cyclase-activating polypeptide (ADCYAP, K05262): human ADCYAP1
phosphatidylinositol phospholipase C, beta (PLCB, K05858) [EC 3.1.4.11]: human PLCB1, PLCB2, PLCB3, PLCB4
cyclic AMP-responsive element-binding protein 1 (CREB1, K05870): human CREB1
cGMP-dependent protein kinase 1 (PRKG1, K07376) [EC 2.7.11.12]: human PRKG1, PRKG2
guanine nucleotide-binding protein G(I)/G(S)/G(T) subunit beta-3 (GNB3, K07825): human GNB3
guanine nucleotide-binding protein G(I)/G(S)/G(O) subunit gamma-2 (GNG2, K07826): human GNG2
RAS, dexamethasone-induced Ras-related protein 1 (RASD1, K07843): human RASD1
adenylate cyclase 1 (ADCY1, K08041) [EC 4.6.1.1]: human ADCY1
adenylate cyclase 2 (ADCY2, K08042) [EC 4.6.1.1]: human ADCY2
adenylate cyclase 3 (ADCY3, K08043) [EC 4.6.1.1]: human ADCY3
adenylate cyclase 4 (ADCY4, K08044) [EC 4.6.1.1]: human ADCY4
adenylate cyclase 5 (ADCY5, K08045) [EC 4.6.1.1]: human ADCY5
adenylate cyclase 6 (ADCY6, K08046) [EC 4.6.1.1]: human ADCY6
adenylate cyclase 7 (ADCY7, K08047) [EC 4.6.1.1]: human ADCY7
adenylate cyclase 8 (ADCY8, K08048) [EC 4.6.1.1]: human ADCY8
adenylate cyclase 9 (ADCY9, K08049) [EC 4.6.1.1]: human ADCY9
adenylate cyclase 10 (ADCY10, K11265) [EC 4.6.1.1]: human ADCY10
guanylate cyclase soluble subunit alpha (GUCY1A, K12318) [EC 4.6.1.2]: human GUCY1A2, GUCY1A1
guanylate cyclase soluble subunit beta (GUCY1B, K12319) [EC 4.6.1.2]: human GUCY1B1
nitric-oxide synthase, brain (NOS1, K13240) [EC 1.14.13.39]: human NOS1
carboxyl-terminal PDZ ligand of neuronal nitric oxide synthase protein (NOS1AP, CAPON, K16513): human NOS1AP
cGMP-dependent protein kinase 2 (PRKG2, K19477) [EC 2.7.11.12]: human PRKG2
classical protein kinase C beta type (PRKCB, K19662) [EC 2.7.11.13]: human PRKCB
classical protein kinase C gamma type (PRKCG, K19663) [EC 2.7.11.13]: human PRKCG
period circadian protein 1 (PER1, K21944): human PER1
period circadian protein 3 (PER3, K21945): human PER3

## Compounds
L-Glutamate (C00025)
Calcium cation (C00076)
Diacylglycerol (C00165)
Potassium cation (C00238)
Nitric oxide (C00533)
3',5'-Cyclic AMP (C00575)
3',5'-Cyclic GMP (C00942)
Sodium cation (C01330)
Melatonin (C01598)

## Related pathways
MAPK signaling pathway (map04010)
Circadian rhythm (map04710)

## Cross-references
GO: 0009649

## References
Brown TM and Piggins HD. Electrophysiology of the suprachiasmatic circadian clock. Prog Neurobiol 82:229-55 (2007) doi:10.1016/j.pneurobio.2007.05.002
Dickson L and Finlayson K. VPAC and PAC receptors: From ligands to function. Pharmacol Ther 121:294-316 (2009) doi:10.1016/j.pharmthera.2008.11.006
Golombek DA and Rosenstein RE. Physiology of circadian entrainment. Physiol Rev 90:1063-102 (2010) doi:10.1152/physrev.00009.2009
Dubocovich ML and Markowska M. Functional MT1 and MT2 melatonin receptors in mammals. Endocrine 27:101-10 (2005) doi:10.1385/ENDO:27:2:101
Dubocovich ML et al. International Union of Basic and Clinical Pharmacology. LXXV. Nomenclature, classification, and pharmacology of G protein-coupled melatonin receptors. Pharmacol Rev 62:343-80 (2010) doi:10.1124/pr.110.002832
Hardeland R. Melatonin: signaling mechanisms of a pleiotropic agent. Biofactors 35:183-92 (2009) doi:10.1002/biof.23
Golombek DA et al. From light to genes: moving the hands of the circadian clock. Front Biosci 8:s285-93 (2003) doi:10.2741/1038
Mertens I et al. PACAP and PDF signaling in the regulation of mammalian and insect circadian rhythms. Peptides 28:1775-83 (2007) doi:10.1016/j.peptides.2007.05.005
Kim DY et al. Voltage-gated calcium channels play crucial roles in the glutamate-induced phase shifts of the rat suprachiasmatic circadian clock. Eur J Neurosci 21:1215-22 (2005) doi:10.1111/j.1460-9568.2005.03950.x
Agostino PV et al. Diurnal, circadian and photic regulation of calcium/calmodulin-dependent kinase II and neuronal nitric oxide synthase in the hamster suprachiasmatic nuclei. Neurochem Int 44:617-25 (2004) doi:10.1016/j.neuint.2003.09.005
Ferreyra GA and Golombek DA. Rhythmicity of the cGMP-related signal transduction pathway in the mammalian circadian system. Am J Physiol Regul Integr Comp Physiol 280:R1348-55 (2001) doi:10.1152/ajpregu.2001.280.5.R1348
Butcher GQ et al. Light stimulates MSK1 activation in the suprachiasmatic nucleus via a PACAP-ERK/MAP kinase-dependent mechanism. J Neurosci 25:5305-13 (2005) doi:10.1523/JNEUROSCI.4361-04.2005
Hamada T et al. Differential expression patterns of inositol trisphosphate receptor types 1 and 3 in the rat suprachiasmatic nucleus. Brain Res 838:131-5 (1999) doi:10.1016/S0006-8993(99)01719-9
Diaz-Munoz M et al. Circadian modulation of the ryanodine receptor type 2 in the SCN of rodents. Neuroreport 10:481-6 (1999) doi:10.1097/00001756-199902250-00007
Fang M et al. Dexras1: a G protein specifically coupled to neuronal nitric oxide synthase via CAPON. Neuron 28:183-93 (2000) doi:10.1016/S0896-6273(00)00095-7
Takahashi H et al. Mouse dexamethasone-induced RAS protein 1 gene is expressed in a circadian rhythmic manner in the suprachiasmatic nucleus. Brain Res Mol Brain Res 110:1-6 (2003) doi:10.1016/S0169-328X(02)00543-0
Cheng HY et al. The molecular gatekeeper Dexras1 sculpts the photic responsiveness of the mammalian circadian clock. J Neurosci 26:12984-95 (2006) doi:10.1523/JNEUROSCI.4253-06.2006
PubMed ids linked to this entry: 10208575, 10446325, 11086993, 11294753, 12573527, 12700026, 15016477, 15813931, 15930378, 16217123, 17167088, 17586087, 17646042, 19109992, 19449447, 20605968, 20664079
